# Flucloxacillin
KEGG drug group DG00543

[Class]
  Antibacterial
  DG01710  beta-Lactam antibiotic
  DG01713  Penicillin skeleton group
  DG01480  Penicillin
  DG01779  beta-Lactamase resistant penicillin

[Members]
  D04196  Floxacillin (USAN); Flucloxacillin (INN)
  D01249  Flucloxacillin sodium (JAN)
  D07965  Flucloxacillin sodium salt
  D08017  Flucloxacillin magnesium

[Comment]
  ATC code: J01CF05
